pyyb (ZFIN:ZDB-GENE-060215-2)
GO-CAM causal activity model. Organism: Danio rerio.

Annotated activities:
- pyyb has type 2 neuropeptide Y receptor binding [physical interaction: PMID 16359756]
- pyyb has type 4 neuropeptide Y receptor binding [direct assay: PMID 23508731]